Pathway figure: Proposed pathway of cAMP signaling after FID addition during in vitro maturation
Paper: Transcriptomic analysis of cyclic AMP response in bovine cumulus cells. D. R. Khan, et al. Physiol Genomics. 2015 Sep;47(9):432-442. PMC4556939, F7
Possible Homo sapiens genes, matched automatically to the figure's text: EGFR, DIP, DUSP1, CCK, GFPT2, AREG, HK2, HAS2, STAR

Caption: Proposed pathway of cAMP signaling after FID addition during in vitro maturation. Primarily, FID incited PKA, which collaborated closely with calcium and ERK1/2 pathways. PKA upregulated cholecystokinin (CCK) and putatively increased the intracellular calcium pool. Calcium was involved in the regulation of genes implicated in glucose metabolism and steroidogenesis. In parallel, PKA inhibited cumulus expansion genes through the ERK1/2 pathway with concomitant stimulation of their expression via MAPK14 (p38). (?) PKA regulated DUSP1 transcripts, suggesting its possible implication in ERK1/2 phosphorylation.
